Mitochondrial pathway: Import motor
Species: Homo sapiens
Database: MitoCarta3.0 (Rath et al. 2021, PMID:33174596)
Parent terms: is a Protein import and sorting

Members (6):
- DNAJC15 (DnaJ heat shock protein family (Hsp40) member C15): (inner membrane)
- DNAJC19 (DnaJ heat shock protein family (Hsp40) member C19): (inner membrane)
- GRPEL1 (GrpE like 1, mitochondrial): (matrix)
- GRPEL2 (GrpE like 2, mitochondrial): (matrix)
- PAM16 (presequence translocase associated motor 16): (inner membrane)
- TIMM44 (translocase of inner mitochondrial membrane 44): (inner membrane)
